A KEGG ortholog group

Pathways:
ABC transporters (map02010)

Functional classification:
KEGG Orthology (KO) > Brite Hierarchies > Protein families: signaling and cellular processes > Transporters
Enzymes > 7. Translocases > 7.3  Catalysing the translocation of inorganic anions and their chelates > 7.3.2  Linked to the hydrolysis of a nucleoside triphosphate > 7.3.2.2  ABC-type phosphonate transporter
Transporters > ABC transporters, prokaryotic type > Phosphate and amino acid transporters > Phosphonate transporter

Name of this ortholog: phosphonate transport system ATP-binding protein
KEGG ortholog K02041
Symbol: phnC
EC: 7.3.2.2

Genes in model organisms:
Escherichia coli K-12 MG1655: phnC
Pseudomonas aeruginosa PAO1: PA3314, phnC

Cross-references:
COG: COG3638
GO: 0015416
TC: 3.A.1.9

References:
Metcalf WW and Wanner BL. Mutational analysis of an Escherichia coli fourteen-gene operon for phosphonate degradation, using TnphoA' elements. J Bacteriol 175:3430-42 (1993) PMID:8388873
Makino K et al. Molecular analysis of the cryptic and functional phn operons for phosphonate use in Escherichia coli K-12. J Bacteriol 173:2665-72 (1991) PMID:1840580
Gebhard S et al. The Phn system of Mycobacterium smegmatis: a second high-affinity ABC-transporter for phosphate. Microbiology 152:3453-65 (2006) doi:10.1099/mic.0.29201-0
